MNXR161174: Phospholipid: diacylglycerol acyltransferase (20:5(5Z,8Z,11Z,14Z,17Z)/20:5(5Z,8Z,11Z,14Z,17Z)/16:0)

Reaction: 1,2-Diacyl-sn-glycerol(20:5(5Z,8Z,11Z,14Z,17Z)/20:5(5Z,8Z,11Z,14Z,17Z)) (MNXM1091561) + Phosphatidylethanolamine(18:0/16:0) (MNXM1093867) = Triacylglycerol (20:5(5Z,8Z,11Z,14Z,17Z)/20:5(5Z,8Z,11Z,14Z,17Z)/16:0) (MNXM1094226) + 1-octadecanoyl-sn-glycero-3-phosphoethanolamine (MNXM722840)
Not balanced or not checked.
Compounds:
- 1,2-Diacyl-sn-glycerol(20:5(5Z,8Z,11Z,14Z,17Z)/20:5(5Z,8Z,11Z,14Z,17Z)) (MNXM1091561; biggM:12dgr205n3)
- Phosphatidylethanolamine(18:0/16:0) (MNXM1093867; biggM:pe180160)
- Triacylglycerol (20:5(5Z,8Z,11Z,14Z,17Z)/20:5(5Z,8Z,11Z,14Z,17Z)/16:0) (MNXM1094226; biggM:tag205n3205n3160)
- 1-octadecanoyl-sn-glycero-3-phosphoethanolamine (MNXM722840; chebi:75036), C23H48NO7P, charge 0, SMILES CCCCCCCCCCCCCCCCCC(=O)OC[C@@H](O)COP(=O)([O-])OCC[NH3+]

The same reaction in each source database:
- BiGG PLDAGAT_EPA_EPA_PALM_PE_12_c (Phospholipid: diacylglycerol acyltransferase (20:5(5Z,8Z,11Z,14Z,17Z)/20:5(5Z,8Z,11Z,14Z,17Z)/16:0)): 1-Acyl-sn-glycero-3-phosphoethanolamine (n-C18:0) + Triacylglycerol (20:5(5Z,8Z,11Z,14Z,17Z)/20:5(5Z,8Z,11Z,14Z,17Z)/16:0) = 1,2-Diacyl-sn-glycerol(20:5(5Z,8Z,11Z,14Z,17Z)/20:5(5Z,8Z,11Z,14Z,17Z)) + Phosphatidylethanolamine(18:0/16:0)
